References for The Putative Lipid IV Exporter (YhjD) Family (TC 9.B.126)

Mamat, U., T.C. Meredith, P. Aggarwal, A. Kühl, P. Kirchhoff, B. Lindner, A. Hanuszkiewicz, J. Sun, O. Holst, and R.W. Woodard. (2008). Single amino acid substitutions in either YhjD or MsbA confer viability to 3-deoxy-d-manno-oct-2-ulosonic acid-depleted Escherichia coli. Mol. Microbiol. 67: 633-648.